Pathway figure: Multifaceted roles of the matrikine Pro-Gly-Pro in pulmonary health and disease
Paper: The multifaceted roles of the matrikine Pro-Gly-Pro in pulmonary health and disease. Dhiren F. Patel, et al. Eur Respir Rev. 2018 Jun 30;27(148):180017. PMC9488800, F4
Automatic matches of the figure's words to Homo sapiens gene names (unchecked): LTA, PGP, LTB, CXCR2

Caption: Leukotriene A4 hydrolase (LTA4H)-mediated degradation of Pro-Gly-Pro (PGP) is disturbed in chronic lung diseases. Neutrophils recruited to the lung release enzymes (matrix metalloproteinases (MMPs) and prolylendopeptidase (PE)) that proteolytically target collagen to generate PGP. To counteract this, LTA4H is released to degrade PGP and resolve neutrophilic inflammation. If this balance between PGP-generating and PGP-degrading enzymes is disturbed then PGP can persist and drive pathology. Cigarette smoke, a major risk factor for the development of chronic obstructive pulmonary disease, can promote the expression and/or release of MMPs and PE and ensuing PGP generation. Furthermore, cigarette smoke disturbs the LTA4H-mediated anti-inflammatory pathway in two ways: 1) chemically acetylating PGP (AcPGP) and protecting it from degradation by LTA4H; and 2) selective abrogation of LTA4H PGP-degrading activity. A protease imbalance is a hallmark of many chronic lung diseases, with neutrophil elastase prominently implicated in disease pathologies. Neutrophil elastase can promote MMP activation to facilitate PGP generation, whilst degrading extracellular LTA4H. Respiratory infections act to further spike PGP generation in a setting where degradation is impaired. As a result, AcPGP/PGP can drive neutrophilic inflammation and pathology. LTB4: leukotriene B4; IL: interleukin; BLT1: Leukotriene B4 receptor 1.
